Organism: Pseudomonas putida (strain W619)

Sub-pathway: protein N(6)-(lipoyl)lysine from octanoyl-[acyl-carrier-protein]
Step 1 of 2: Octanoyltransferase, gene lipB (PputW619_0620), UniProt B1J143, EC 2.3.1.181
  octanoyl-[ACP] + L-lysyl-[protein] = N(6)-octanoyl-L-lysyl-[protein] + holo-[ACP] + H(+) [RHEA:17665]
  Location: Cytoplasm
  Function: Catalyzes the transfer of endogenously produced octanoic acid from octanoyl-acyl-carrier-protein onto the lipoyl domains of lipoate-dependent enzymes. Lipoyl-ACP can also act as a substrate although octanoyl-ACP is likely to be the physiological substrate.
  Evidence for the pathway: by sequence model
Step 2 of 2: Lipoyl synthase, gene lipA (PputW619_0621), UniProt B1J144, EC 2.8.1.8
  [[Fe-S] cluster scaffold protein carrying a second [4Fe-4S](2+) cluster] + N(6)-octanoyl-L-lysyl-[protein] + 2 oxidized [2Fe-2S]-[ferredoxin] + 2 S-adenosyl-L-methionine + 4 H(+) = [[Fe-S] cluster scaffold protein] + N(6)-[(R)-dihydrolipoyl]-L-lysyl-[protein] + 4 Fe(3+) + 2 hydrogen sulfide + 2 5'-deoxyadenosine + 2 L-methionine + 2 reduced [2Fe-2S]-[ferredoxin] [RHEA:16585]
  Cofactors: [4Fe-4S] cluster
  Location: Cytoplasm
  Function: Catalyzes the radical-mediated insertion of two sulfur atoms into the C-6 and C-8 positions of the octanoyl moiety bound to the lipoyl domains of lipoate-dependent enzymes, thereby converting the octanoylated domains into lipoylated derivatives.
  Evidence for the pathway: by sequence model

Pathway: protein lipoylation via endogenous pathway (protein modification) in Pseudomonas putida (strain W619).
